# probable amidase (PA0202)

Organism: Pseudomonas aeruginosa PAO1
Location: Cytoplasmic
Specific function: carbon-nitrogen ligase activity, with glutamine as amido-N-donor

## Reactions
nicotinamide + H2O => ammonium + nicotinate
Monocarboxylic-Acid-Amides + Water => Monocarboxylates + Ammonium

## Gene Ontology
Function: carbon-nitrogen ligase activity, with glutamine as amido-N-donor